Cleavage of human TRMT1 by SARS-CoV-2 protease Nsp5, leading to perturb host cell translation (Human and SARS-CoV-2)
Organism: Homo sapiens, Severe acute respiratory syndrome coronavirus 2
Type: Gene Ontology causal activity model
Gene products: TRMT1, rep

Activities:
1. cysteine-type endopeptidase activity, enabled by rep [PMID 37073102, PMID 38814682, PMID 39773525]
   input: TRMT1 [PMID 37073102, PMID 38814682, PMID 39773525]
   occurs in: host cell cytoplasm [PMID 33060197]
   part of: symbiont-mediated perturbation of host translation [PMID 37073102, PMID 38814682, PMID 39773525]
   directly negatively regulates (-) step 2 (TRMT1 tRNA (guanine(26)-N2)-dimethyltransferase activity) [PMID 38814682]

2. tRNA (guanine(26)-N2)-dimethyltransferase activity, enabled by TRMT1 [PMID 39786990]
   occurs in: cytoplasm [PMID 38814682]
   part of: tRNA N2-guanine methylation [PMID 39786990]